MNXR170633: reaction in the MetaNetX namespace

Reaction: UDP (MNXM1102128) + a beta-D-galactosyl-(1->3)-N-acetyl-alpha-D-glucosaminyl derivative (MNXM742300) = UDP-alpha-D-galactose (MNXM1104754) + an N-acetyl-alpha-D-glucosaminyl derivative (MNXM63426)
Not balanced or not checked.

The same reaction in each source database:
- Rhea 56068: an N-acetyl-alpha-D-glucosaminyl derivative + UDP-alpha-D-galactose = a beta-D-galactosyl-(1->3)-N-acetyl-alpha-D-glucosaminyl derivative + UDP + H(+)
